Data on one enzyme class from the literature (BRENDA)
Reaction: Catalytic efficiency for hydrolysis of N-leucyl 4-nitroanilide is 105fold higher than catalytic efficiency for hydrolysis of N-acetyl-L-leucyl 4-nitroanilide. Catalytic efficiency for hydrolysis of L-methionyl 4-nitroanilide is similar to 5fold higher compared to catalytic efficiency for hydrolysis of l-leucyl 4-nitroanilide

Lee, H.S.; Cho, Y.; Kim, Y.J.; Nam, K.; Lee, J.H.; Kang, S.G. Biochemical characterization of deblocking aminopeptidase from hyperthermophilic archaeon Thermococcus onnurineus NA1 (2007), J. Biosci. Bioeng., 104, 188-194.
Organisms: Thermococcus onnurineus
Substrates and products: L-leucyl 4-nitroanilide + H2O -> L-leucine + 4-nitroaniline (catalytic efficiency for hydrolysis of Leu-4-nitroanilide is 105fold higher than catalytic efficiency for hydrolysis of acetyl-Leu-4-nitroanilide); L-methionyl 4-nitroanilide + H2O -> L-methionine + 4-nitroaniline; N-acetyl-L-leucyl 4-nitroanilide + H2O -> N-acetyl-L-leucine + 4-nitroaniline (catalytic efficiency for hydrolysis of Leu-4-nitroanilide is 105fold higher than catalytic efficiency for hydrolysis of acetyl-Leu-4-nitroanilide)
Metals and ions: Co2+ (0.5 mM Co2+ stimulates activity 4.8fold, the enzyme contains 0.09 mol of Co2+ per mol of monomer); NaCl (stimulates, optimal cobcentration)
Inhibitors (-): Cu2+ (0.5 mM); EDTA (0.5 mM, complete inhibition); Mn2+ (0.5 mM); Ni2+ (0.5 mM); Zn2+ (0.5 mM, complete inhibition)
KM: 0.2 mM for L-methionyl 4-nitroanilide (pH 7.5, 80°C); 0.8 mM for L-leucyl 4-nitroanilide (pH 7.5, 80°C); 1.1 mM for N-acetyl-L-leucyl 4-nitroanilide (pH 7.5, 80°C)
kcat: 0.5 s-1 for N-acetyl-L-leucyl 4-nitroanilide (pH 7.5, 80°C); 10.9 s-1 for L-methionyl 4-nitroanilide (pH 7.5, 80°C); 37.5 s-1 for L-leucyl 4-nitroanilide (pH 7.5, 80°C)
kcat/KM: 0.45 mM-1 s-1 for N-acetyl-L-leucyl 4-nitroanilide (pH 7.5, 80°C); 47 mM-1 s-1 for L-leucyl 4-nitroanilide (pH 7.5, 80°C); 55 mM-1 s-1 for L-methionyl 4-nitroanilide (pH 7.5, 80°C)
Subunits: x * 37900, His-tagged enzyme, SDS-PAGE
Molecular weight: 37900 Da (x * 37900, His-tagged enzyme, SDS-PAGE); 71000 Da (dimeric form prevalent in presence of 0.1 mM Co2+, gel filtration); 600000 Da (oligomeric form prevalent in absence of Co2+, gel filtration)
pH optimum: 7.5
pH range: 6.5-8 (pH 6.5: about 50% of maximal activity, pH 8.5: about 70% of maximal activity (HEPES buffer), about 40% of maximal activity (Tris-HCl buffer))
Temperature optimum: 90-100 °C
Temperature range: 70-100 °C (70°C: about 35% of maximal activity, 90-100°C: optimum)
Thermal stability: 96 °C (1 h, t1/2 is less than 10 min in 50 mM HEPES buffer (pH 7.5) in absence of CoCl2, stable for at least 1 h in presence of 0.1 mM CoCl2)
Cloning: expression in Escherichia coli

Lee, Y.G.; Leem, S.H.; Chung, Y.H.; Kim, S.I. Characterization of thermostable deblocking aminopeptidases of archaeon Thermococcus onnurineus NA1 by proteomic and biochemical approaches (2012), J. Microbiol., 50, 792-797.
Organisms: Thermococcus onnurineus
Substrates and products: L-leucyl 4-nitroanilide + H2O -> L-leucine + 4-nitroaniline; L-methionyl 4-nitroanilide + H2O -> L-methionine + 4-nitroaniline
Metals and ions: Ba2+ (activates); Ba2+ (activates, relative activity is about 90% compared to Mn2+); Co2+ (activates, 0.1 mM Co2+ in assay mixture); Co2+ (activates, relative activity is about 80% compared to Mn2+, 0.1 mM Co2+ in assay mixture); Cu2+ (relative activity is about 30% compared to Mn2+); Cu2+ (relative activity is about 35% compared to Mg2+); Mg2+ (activates); Mg2+ (activates, relative activity is about 80% compared to Mn2+); Mn2+ (activates); Mn2+ (relative activity is about 75% compared to Mg2+); metal binding residues are His71, Asp188, Asp 244, and Glu222; Ni2+ (relative activity is about 40% compared to Mn2+); Ni2+ (relative activity is about 80% compared to Mg2+)
Inhibitors (-): Zn2+
KM: 0.46 mM for L-methionyl 4-nitroanilide (pH 7.5, 80°C); 2.65 mM for L-leucyl 4-nitroanilide (pH 7.5, 80°C); 10.9 mM for L-methionyl 4-nitroanilide (pH 7.5, 80°C); 37.5 mM for L-leucyl 4-nitroanilide (pH 7.5, 80°C)
kcat: 101 s-1 for L-methionyl 4-nitroanilide (pH 7.5, 80°C); 108 s-1 for L-leucyl 4-nitroanilide (pH 7.5, 80°C)
kcat/KM: 41 mM-1 s-1 for L-leucyl 4-nitroanilide (pH 7.5, 80°C); 220 mM-1 s-1 for L-methionyl 4-nitroanilide (pH 7.5, 80°C)
Subunits: dimer (2 * 37360, calculated from sequence); tetradecamer (14 * 37950, calculated from sequence); tetramer (4 * 36470, calculated from sequence)
Molecular weight: 36470 Da (4 * 36470, calculated from sequence); 37360 Da (2 * 37360, calculated from sequence); 37950 Da (14 * 37950, calculated from sequence); 76100 Da (MALDI-TOF mas spectrometry); 148000 Da (isoenzyme TNA1-DAP3, MALDI-TOF mass spectrometry); 539600 Da (MALDI-TOF mass spectrometry)
pH optimum: 7.5 (assay at)
Temperature optimum: 80 °C (assay at); 90 °C
Temperature range: 60-100 °C (60°C: about 60% of maximal activity, 80°C: about 90% of maximal activity, 100°C: about 95% of maximal activity)
Thermal stability: 96 °C (half-life: about 2 h)
Cloning: expression in Escherichia coli

Enzyme: EC 3.4.11.B5: Thermococcus onnurineus deblocking aminopeptidase.
Class: Hydrolases > Acting on peptide bonds (peptidases) > Aminopeptidases
Synonyms: deblocking aminopeptidase, TNA1-DAP, TNA1-DAP1, TNA1-DAP2, TNA1-DAP3, TNA1-DAP4
Lee 2007, Names used: deblocking aminopeptidase (ambiguous); TNA1-DAP
Lee 2012, Protein: A7J1X4, TON_0369 (B6YTG7), TON_0627 (B6YUS8)
Lee 2012, Names used: TNA1-DAP1; TNA1-DAP2; TNA1-DAP3; TNA1-DAP4